Organism: Mus musculus
Source: PhosphoSitePlus regulatory sites

Modified sites with a known effect (2):
- S34 phosphorylation: MHHPSQEsPTLPESS | domain DLL_N | process: transcription, induced | note: measured by Osx mRNA levels | PMID 18056716
- S217 phosphorylation: SDPMACNsPQSPAVW | process: transcription, induced | note: measured by Osx mRNA levels | PMID 18056716

Protein: Dlx5 (distal-less homeobox 5)
Protein type: DNA-binding; Transcription factor
UniProt: P70396
